UDP-galactose synthesis in L
Leishmania UDP-sugar Pyrophosphorylase. Sebastian Damerow, et al. J Biol Chem. 2010 Jan 8;285(2):878-887. PMC2801289, F1

UDP-galactose synthesis in L. major. The abbreviations used are as follows: GK, galactokinase (EC 2.7.1.6); USP, UDP-sugar pyrophosphorylase (EC 2.7.7.64); GALT, UDP-glucose:α-d-galactose-1-phosphate uridylyltransferase; GALE, UDP-galactose 4-epimerase (EC 5.1.3.2); UGP, UDP-glucose pyrophosphorylase (EC 2.7.7.9); PGM, phosphoglucomutase (EC 5.4.2.2); and HK, hexokinase (EC 2.7.1.1). The GALT gene is absent from L. major genome suggesting the absence of the Leloir pathway.

Automatic matches of the figure's words to Homo sapiens gene names (unchecked): GLC1P, GALT, GALE
